2-dehydropantoate 2-reductase (EC 1.1.1.169): catalytic mechanism

Ketopantoate reductase (KPR), isolated from Escherichia coli, catalyses the reduction of ketopantoate by NADPH to form pantoate and NADP+. This is the second reaction in the pathway for the biosynthesis of pantothenate (vitamin B5). KPR is a member of the 6-phosphogluconate dehydrogenase superfamily. The reaction proceeds by a sequential ordered bi:bi kinetic mechanism, with NADPH binding first, followed by a conformational change and the binding of ketopantoate. After the reaction NADP+ dissociates first, followed by pantoate.
Reference protein: 2-dehydropantoate 2-reductase, panE (P0A9J4) of Escherichia coli (strain K12)
Reaction: NADPH(4-) (CHEBI:57783) + hydron (CHEBI:15378) + 2-dehydropantoate (CHEBI:11561) => (R)-pantoate (CHEBI:15980) + NADP(3-) (CHEBI:58349)

Catalytic residues:
- Lys176 (Lys176 in PDB 1yon chain A, CATH 1.10.1040.10): proton acceptor, proton donor

Mechanism proposal 1 (rating 3 of 3): The pro-S hydride of NADPH is transferred to the si face of the C2 carbonyl of ketopantoate. The developing alkoxide is protonated by Lys176 to form pantoate. Asn98 stabilises the active conformation of Lys176 and promotes the dissociation of NADP+.
Step 1. Initial binding of NADPH induces a conformational change that facilitates ketopantoate binding. Nucleophilic addition of the C4 pro-S hydride of NADPH to the si face of ketopantoate then occurs. The developing alkoxide is protonated by Lys176.
Step 2. In an inferred reaction step Lys176 is reprotonated to regenerate the native state of the enzyme.
Chemical components: bimolecular nucleophilic addition, inferred reaction step, overall product formed, native state of enzyme regenerated, hydride transfer, cofactor used, overall reactant used, aromatic unimolecular elimination by the conjugate base, proton transfer
References: pH-tuneable binding of 2′-phospho-ADP-ribose to ketopantoate reductase: a structural and calorimetric study (PMID:17242510); Kinetic and Mechanistic Analysis of theE. colipanE-Encoded Ketopantoate Reductase† (PMID:10736170); Identification of Active Site Residues inE. coliKetopantoate Reductase by Mutagenesis and Chemical Rescue† (PMID:11123955); Crystal Structure of Escherichia coli Ketopantoate Reductase in a Ternary Complex with NADP+ and Pantoate Bound: SUBSTRATE RECOGNITION, CONFORMATIONAL CHANGE, AND COOPERATIVITY (PMID:17229734)
